Arsenic
Chamelea gallina, Comparative Toxicogenomics Database, MeSH D001151

Arsenic results in decreased expression of protein:
- ACT87E (PMID 12923779)
